JARID2: pathway-derived functional interactions
Reactome functional interaction network. Organism: Homo sapiens.

JARID2 is functionally linked, without direction, to [same complex, shared input] H3-3A, H3C1, H3C15, H4C1.
JARID2 is functionally linked, without direction, to [same complex] EED, EZH2, MTF2, RBBP4, RBBP7, SUZ12.